Relations of Homo sapiens MAPK3 in NCI Pathway Interaction Database, through Pathway Commons
The pairs below are inferred automatically from reactions and complexes. Any citations are for those, not for the pair itself.

MAPK3 has its phosphorylation controlled by PTPN7 [PMID 1381507, 8376945, 10206983, 16210616].
MAPK3 has its state changed by PTPN7 [PMID 1381507, 8376945, 10206983, 10702794, 16210616].